TAX4, Tax4p (Saccharomyces cerevisiae S288c)

Lipid-related gene in the LIPID MAPS Proteome Database (LMP007449). Gene ID 853362. UniProt P47030.

Synonyms: -
Function: With IRS4, acts as a positive regulator of INP51 activity and phosphatidylinositol 4,5-bisphosphate turnover. Negatively regulates signaling through the cell integrity pathway, including the MAP kinase SLT2
Function: With IRS4, acts as a positive regulator of INP51 activity and phosphatidylinositol 4,5-bisphosphate turnover. Negatively regulates signaling through the cell integrity pathway, including the MAP kinase SLT2. {ECO:0000269 PubMed:15265867}.
Similarity: Belongs to the IRS4 family
Similarity: Belongs to the IRS4 family. {ECO:0000305}.
Similarity: Contains 1 EH domain
Similarity: Contains 1 EH domain. {ECO:0000305}.
Subunit: Interacts with INP51
Subunit: Interacts with INP51. {ECO:0000269 PubMed:15265867}.
GO function: calcium ion binding (IEA)
GO process: autophagy (IGI); cellular response to starvation (IGI); fungal-type cell wall organization (IGI); inositol lipid-mediated signaling (IGI); lipid metabolic process (IEA)
GO component: pre-autophagosomal structure (IDA)
Domains: EF-hand domain pair; EPS15_homology